RHEA:25576: protoporphyrinogen oxidase

Enzyme classification: EC 1.3.3.4, protoporphyrinogen oxidase
Equation: protoporphyrinogen IX + 3 O2 = protoporphyrin IX + 3 H2O2
Left side:
- protoporphyrinogen IX [protoporphyrinogen(2−)]: CHEBI:57307; formula C34H38N4O4, charge -2; SMILES C=Cc1c2[nH]c(c1C)Cc1[nH]c(c(CCC(=O)[O-])c1C)Cc1[nH]c(c(C)c1CCC(=O)[O-])Cc1[nH]c(c(C)c1C=C)C2
- 3 x O2 [dioxygen]: CHEBI:15379; formula O2, charge 0; SMILES O=O
Right side:
- protoporphyrin IX [protoporphyrin(2−)]: CHEBI:57306; formula C34H32N4O4, charge -2; SMILES C=CC1=C(C)c2cc3[nH]c(cc4nc(cc5[nH]c(cc1n2)c(C)c5CCC(=O)[O-])C(CCC(=O)[O-])=C4C)c(C)c3C=C
- 3 x H2O2 [hydrogen peroxide]: CHEBI:16240; formula H2O2, charge 0; SMILES OO
Reaction SMILES (left to right): C=CC1=C2CC3=C(C)C(C=C)=C(CC4=C(C)C(CCC(=O)[O-])=C(CC5=C(CCC(=O)[O-])C(C)=C(CC(=C1C)N2)N5)N4)N3.O=O.O=O.O=O>>C=CC1=C(C)C2=N/C1=C\C1=C(C)C(CCC(=O)[O-])=C(/C=C3\N=C(/C=C4\N/C(=C\2)C(C=C)=C4C)C(C)=C3CCC(=O)[O-])N1.[H]OO[H].[H]OO[H].[H]OO[H]
Status: approved, chemically balanced.
Gene Ontology function: GO:0004729 protoporphyrinogen oxidase activity, oxygen as acceptor
Cross-references: EcoCyc PROTOPORGENOXI-RXN; MetaCyc PROTOPORGENOXI-RXN; Reactome R-HSA-189423.3; KEGG R03222
Specific form of: protoporphyrinogen IX + 3 A = protoporphyrin IX + 3 AH2 (RHEA:62000)

Enzymes curated in Swiss-Prot (15 proteins, 12 organisms):
- Arabidopsis thaliana (Mouse-ear cress): PPOX1, Protoporphyrinogen oxidase 1, chloroplastic (P55826; experimental; PMID:8982084); PPOX2, Protoporphyrinogen oxidase 2, chloroplastic/mitochondrial (Q8S9J1)
- Bos taurus (Bovine): PPOX, Protoporphyrinogen oxidase (P56602; experimental; PMID:7607249)
- Homo sapiens (Human): PPOX, Protoporphyrinogen oxidase (P50336; experimental; PMID:21048046, PMID:23467411)
- Mus musculus (Mouse): Ppox, Protoporphyrinogen oxidase (P51175; experimental; PMID:8554330)
- Myxococcus xanthus: pgoX, Protoporphyrinogen oxidase (P56601; physiological direction left-to-right; experimental; PMID:8621504)
- Saccharomyces cerevisiae (strain ATCC 204508 / S288c) (Baker's yeast): HEM14, Protoporphyrinogen oxidase (P40012; experimental; PMID:7798202)
- Spinacia oleracea (Spinach): POX2, Protoporphyrinogen oxidase 2 (Q94IG7; experimental; PMID:11274159); POX1, Protoporphyrinogen oxidase 1, chloroplastic (Q9LRI8; by similarity)
- Dictyostelium discoideum (Social amoeba): ppox, Protoporphyrinogen oxidase (Q54DT8; by similarity)
- Macaca fascicularis (Crab-eating macaque) (Cynomolgus monkey): PPOX, Protoporphyrinogen oxidase (Q60HD5; by similarity)
- Nicotiana tabacum (Common tobacco): PPXI, Protoporphyrinogen oxidase, chloroplastic (O24163); PPXII, Protoporphyrinogen oxidase, mitochondrial (O24164)
- Oryza sativa subsp. japonica (Rice): PPOX1, Protoporphyrinogen oxidase, chloroplastic (Q9AR38)
- Schizosaccharomyces pombe (strain 972 / ATCC 24843) (Fission yeast): hem14, Protoporphyrinogen oxidase (Q10062)

Literature: PMID:8288631, PMID:8554330, PMID:11929051, PMID:19266155, PMID:8621504, PMID:23467411, PMID:9593705, PMID:7607249, PMID:2451512, PMID:15057273, PMID:10982422, PMID:19944166, PMID:21048046, PMID:8982084
